Organism: Homo sapiens
General function: Involved in acyltransferase activity
Domains: Carn_acyltransf (PF00755)

## Associated metabolites
Tridecanoic acid; Myristic acid; Palmitic acid; Heptadecanoyl CoA; Stearic acid; Arachidonic acid; Arachidic acid; Heptadecanoic acid; Pentadecanoic acid

## Gene Ontology
Function: catalytic activity; transferase activity; transferase activity, transferring acyl groups; transferase activity, transferring acyl groups other than amino-acyl groups; acyltransferase activity

## References
PMID 15489334

Protein: CPT1B protein (gene CPT1B, UniProt A5PLL0, HMDBP11394, locus 22q13.33)